Pathway figure: Crosstalk between RANKL- and TNF-induced NFKB signaling in OCs
Paper: Role of NF-κB in the skeleton. Deborah Veis Novack. Cell Res. 2011 Jan;21(1):169-182. PMC3193402, F2
Automatic matches of the figure's words to Homo sapiens gene names (unchecked): TNF, TRAF3, RELB

Caption: Crosstalk between RANKL- and TNF-induced NF-κB signaling in OCs. RANKL activates the alternative NF-κB pathway by blocking TRAF3-mediated NIK degradation, leading to nuclear translocation of RelB/p52 dimers. Transcriptional targets of this pathway provide signals for OC differentiation and function. RANKL also activates the classical pathway downstream of the IKK complex, supporting OC lineage cell survival downstream of p65/p50. TNF also activates the classical NF-κB pathway, which blocks apoptosis, upregulates p100/RelB expression, and may support OC differentiation. TNF also stabilizes TRAF3, which can inhibit NIK.
